Organism: Mus musculus
Source: PhosphoSitePlus regulatory sites

Modified sites with a known effect (1):
- T207 phosphorylation: YSAPRRPtANGDYDK | function: activity, induced | process: cytoskeletal reorganization | PMID 15383327

Protein: Cldn5 (claudin 5)
Protein type: Cytoskeletal; Membrane protein, integral; Membrane protein, multi-pass
UniProt: O54942
